Cyb5b (MGI:MGI:1913677)
Organism: Mus musculus
Type: Gene Ontology causal activity model

Other statements:
- Cyb5b (located in mitochondrial inner membrane) [PMID 12865426]
- Cyb5b (located in mitochondrion) [PMID 18614015]